Target: LAMA3+LAMB3+LAMC2
Organism: Homo sapiens
Identifier: complex of Q13751_Q13753_Q16787

Regulation collected from pathway and interaction resources:
- MMP2 (72 kDa type IV collagenase) activates LAMA3+LAMB3+LAMC2 [SIGNOR; PMID 9211848]

Intercellular roles and location: adhesion, ecm, ligand, matrix adhesion, secreted